Organism: Salmonella paratyphi C (strain RKS4594)

Sub-pathway: L-lactaldehyde and glycerone phosphate from L-fucose
Step 1 of 3: L-fucose isomerase, gene fucI (SPC_3035), UniProt C0PXG5, EC 5.3.1.25
  L-fucose = L-fuculose [RHEA:17233]
  Cofactors: Mn(2+)
  Location: Cytoplasm
  Function: Converts the aldose L-fucose into the corresponding ketose L-fuculose.
  Evidence for the pathway: by sequence model

Pathway: L-fucose degradation (carbohydrate degradation) in Salmonella paratyphi C (strain RKS4594).
